MNXR153824: 16-methyl-3-hydroxy-hexa-decanoyl-ACP hydro-lyase

Reaction: 16-methyl-3-hydroxy-hexa-decanoyl-ACP (MNXM1091629) + NADP(+) (MNXM5) = 16-methyl-3-oxo-hexa-decanoyl-ACP (MNXM1091631) + NADPH (MNXM738702)
Not balanced or not checked.

The same reaction in each source database:
- BiGG 16M3OHO (16-methyl-3-hydroxy-hexa-decanoyl-ACP hydro-lyase): Nicotinamide adenine dinucleotide phosphate + 16-methyl-3-hydroxy-hexa-decanoyl-ACP = H+ + Nicotinamide adenine dinucleotide phosphate - reduced + 16-methyl-3-oxo-hexa-decanoyl-ACP
